IKBKG-PIDD1-RIPK1 complex
Homo sapiens, CORUM

HEK293T mock-transfected or PIDD-expressing cells were stimulated for the indicated times with 40 mM genotoxic factor etoposide. The PIDD-RIP1-NEMO complex was assembled in PIDD-expressing cells upon genotoxic stress. PIDD expression enhances genotoxic-stress-induced NF-kappaB activation through augmented sumoylation and ubiquitination of NEMO. (PMID:16360037)

Synonyms: PIDD-RIP1-NEMO complex
Functions: DNA damage response, signal transduction by p53 class mediator resulting in cell cycle arrest; regulation of canonical NF-kappaB signal transduction
Cell line: HEK293T cells
Purification: coimmunoprecipitation
Reference: PMID 16360037

Subunits (3):
- IKBKG (inhibitor of nuclear factor kappa B kinase regulatory subunit gamma): NF-kappa-B essential modulator
- PIDD1 (p53-induced death domain protein 1): p53-induced death domain-containing protein 1
- RIPK1 (receptor interacting serine/threonine kinase 1): Receptor-interacting serine/threonine-protein kinase 1
